MNXR137061: Tween 80 transport via proton symport

Reaction: PMF [side 1] + Tween 80 [side 1] = PMF [side 2] + Tween 80 [side 2]
Mass and charge balanced. Transport between compartments.
Compounds:
- PMF (MNXM01; mnx:PMF), H, charge 1, SMILES [H+]
- Tween 80 (MNXM741009; keggC:C11625), C32H60O10, charge 0, SMILES CCCCCCCC/C=C/CCCCCCCC(=O)OCCOCC(OCCO)C1OCC(OCCO)C1OCCO

The same reaction in each source database:
- ModelSEED rxn12538 (Tween 80 transport via proton symport): H+ [outside] + Tween 80 [outside] = H+ [inside] + Tween 80 [inside]
